Our difficulty in suppressing epimerization at the bis-benzylic stereocenter bearing the ester in the azide displacement led us to pursue an alternate route to amurensinine via intermediates with attenuated acidity at the bis-benzylic carbon ()
Pd-Catalyzed Enantioselective Aerobic Oxidation of Secondary Alcohols: Applications to the Total Synthesis of Alkaloids. Shyam Krishnan, et al. J Am Chem Soc. ;130(41):13745-13754. PMC2574996, S15

Our difficulty in suppressing epimerization at the bis-benzylic stereocenter bearing the ester in the azide displacement led us to pursue an alternate route to amurensinine via intermediates with attenuated acidity at the bis-benzylic carbon (). Also, we hoped an alternate benzylic alcohol substrate would lead to improved mass recovery in the oxidative kinetic resolution. To this end, reduction of hydroxyester (±)-15 was followed by selective silylation of the primary alcohol to afford alcohol (±)-37. Oxidative kinetic resolution of this alcohol proved highly selective (selectivity factor s>47), providing highly enantioenriched alcohol (−)-37. Interestingly, resolutions that were allowed to proceed to high ee of (−)-37 did not afford any of the expected ketone (+)-39. Instead, diketone (−)-38 was formed in good yield and high ee. Monitoring of the reaction demonstrated that the ketone (+)-39 was being generated, but it slowly underwent further oxidation to the diketone (−)-38. In fact, isolated samples of ketone 39 were slowly oxidized to the diketone in C6D6. Handling of this ketone under argon delayed this oxidative decomposition. We hypothesized that ketone (+)-39 was reacting with molecular oxygen via a radical pathway to afford the diketone (−)-38. This hypothesis is supported by our observations on non-enantioselective oxidations performed on alcohol (±)-37. Thus, oxidation of (±)-37 with Dess-Martin periodinane cleanly provided ketone (±)-39, while diketone (±)-38 was obtained when either MnO2 or Pd(OAc)2/O2 was employed as the oxidant. We therefore screened various radical inhibitors as additives in kinetic resolutions of alcohol (±)-37. Tetracyanoethylene led to little alcohol oxidation. Neither BHT nor 2-methyl-2-butene suppressed ketone overoxidation; however, incorporation of even catalytic quantities of 2-methyl-2-butene enhanced mass recovery and improved selectivity in the kinetic resolution. While the role of 2-methyl-2-butene is not yet clear, it was included in our preparative experiments because of its beneficial effect. Thus, under our optimized conditions, (±)-37 was resolved with Pd(sparteine)Cl2 as a catalyst in the presence of O2 to 99% ee and was isolated in 47% yield (94% of the theoretical maximum).

Possible Homo sapiens genes, matched automatically to the figure's text: CS, ATM, MS3
